Text mining of the figure suggests these Homo sapiens genes: IARS1, IRS1, IRS2, IRS4, EPHB2, MAPK1, MAPK3, MAPK11, MAPK12, MAPK13, MAPK14, MAPK8, MAPK9, MAPK10, CRK, AIMP2, GRAP2, AHSA1, POLDIP2, GSK3A, GSK3B, AKT1, AKT2, AKT3, MAPT

Caption: Impaired insulin signaling leads to the development of Alzheimer’s disease (AD). Insulin receptor substrate (IRS) activates the classical insulin signaling pathway. When the signaling pathway is compromised, IRS cannot activate PI3K and MAPK, causing alterations in the levels of downstream proteins and subsequently triggering the pathological characteristics of AD
Paper: Neuroprotective effects of dipeptidyl peptidase 4 inhibitor on Alzheimer’s disease: a narrative review. Xin Jiang, et al. Front Pharmacol. 2024;15(NA). PMC10884281, F1
Pathway figure: Impaired insulin signaling leads to the development of Alzheimer’s disease (AD)
